Cinnamate: biotransformation pathway (enviPath, EAWAG-BBD)

Cinnamate is widely available in the natural environment. It is produced by plants in stressful conditions, and is also available as a specialty chemical used commercially as a flavoring agent in baked goods and other foods. The degradation of cinnamate by Escherishia coli K-12 occurs by dioxygenation at the 2,3-position and meta-cleavage of the resulting catechol derivate, using the same enzymes as those used for 3-phenylpropionate degradation ([http://www.ncbi.nlm.nih.gov/pubmed/9603882|Diaz et al., 1998]).